BAAT (Homo sapiens): relations recorded in KEGG
The pairs below are inferred automatically from reactions and complexes. Any citations are for those, not for the pair itself.

BAAT catalyses a step that follows the step catalysed by ACOT12 [PMID 238571, 2901103, 6109001, 9153233, 10092594, 10578051 and 13 more]; AWAT2; CHAT [PMID 9153233, 10092594, 10578051, 10817395, 10861222, 10884298 and 7 more]; CPT1A [PMID 44, 1988962, 3955080, 7551818, 7977144, 8214594 and 42 more]; CPT1B [PMID 44, 1988962, 3955080, 7551818, 7977144, 8214594 and 42 more]; CPT1C [PMID 44, 1988962, 3955080, 7551818, 7977144, 8214594 and 42 more]; CPT2 [PMID 44, 1988962, 3955080, 7551818, 7977144, 8214594 and 42 more]; DLAT; GCAT; GLDC; GNMT; GNPAT [PMID 9153233, 9459311, 10092594, 10578051, 10817395, 10884298 and 7 more]; GNPNAT1 [PMID 9153233, 10092594, 10578051, 10817395, 10884298, 10944470 and 6 more]; LPCAT3; LPGAT1; MBOAT1; MBOAT7; PNPLA4; SOAT1 [PMID 8407899, 9153233, 10092594, 10578051, 10817395, 10884298 and 8 more]; TAFAZZIN.
BAAT catalyses a step that precedes the step catalysed by AACS [PMID 2037576, 7061490, 8034703, 9153233, 10092594, 10578051 and 15 more]; AASDHPPT [PMID 2037576, 8034703, 10884298, 11286508, 12663868, 12815048 and 1 more]; AWAT2; CPT1A [PMID 44, 1988962, 3955080, 7551818, 7977144, 8214594 and 43 more]; CPT1B [PMID 44, 1988962, 3955080, 7551818, 7977144, 8214594 and 43 more]; CPT1C [PMID 44, 1988962, 3955080, 7551818, 7977144, 8214594 and 42 more]; CPT2 [PMID 44, 1528846, 1988962, 3955080, 7551818, 7977144 and 43 more]; DLAT; GARS1; GCAT; GNMT [PMID 10843803, 11810299, 11980911]; SOAT1.